(14S)-14-methyl-7,9,13,15,19-pentahydroxyuncos-2,4,10-trienoyl-[SpnE polyketide synthase] (cpd48426) in ModelSEED biochemistry

formula C36H62N3O14PR2S, charge 0; SMILES *[NH2+][C@@H](COP(=O)([O-])OCC(C)(C)[C@@H](O)C(=O)NCCC(=O)NCCSC(=O)/C=C/C=C/CC(O)CC(O)/C=C/CC(O)[C@@H](C)C(O)CCCC(O)CC)C(*)=O

MetaCyc 14-Methyl-pentahydroxyuncos-2-4-10-trienoyl-SpnE

Formed in:
- NADPH + 2 H+ + Malonyl-CoA + (12S)-12-methyl-5,7,11,13,17-pentahydroxynonadec-2,8-dienoyl-[SpnE polyketide synthase] <=> H2O + NADP + CoA + CO2 + (14S)-14-methyl-7,9,13,15,19-pentahydroxyuncos-2,4,10-trienoyl-[SpnE polyketide synthase] (rxn58028)
Consumed in:
- NADPH + 2 H+ + Malonyl-CoA + (14S)-14-methyl-7,9,13,15,19-pentahydroxyuncos-2,4,10-trienoyl-[SpnE polyketide synthase] <=> H2O + NADP + CoA + CO2 + (16S)-16-methyl-9,11,15,17,21-pentahydroxytricos-2,4,6,12-tetraenoyl-[SpnE polyketide synthase] (rxn57406)